Relations of Homo sapiens 2-decaprenyl-6-methoxy-3-methyl-1,4-benzoquinone in Recon X, through Pathway Commons
The pairs below are inferred automatically from reactions and complexes. Any citations are for those, not for the pair itself.

2-decaprenyl-6-methoxy-3-methyl-1,4-benzoquinone is produced from 2-decaprenyl-6-methoxy-1,4-benzoquinone [PMID 1965190, 7380842, 10777520]; S-adenosyl-L-methionine [PMID 1965190, 7380842, 10777520].
2-decaprenyl-6-methoxy-3-methyl-1,4-benzoquinone is used to produce 3-demethylubiquinone-10 [PMID 1965190, 7380842, 11051212].